Ganglioside Fuc(Gal)-GM1(d20:1(4E))

SwissLipids class SLM:000758505.
Synonyms: alpha-D-galactosyl-(1->3)-[alpha-L-fucosyl-(1->2)]-beta-D-galactosyl-(1->3)-N-acetyl-beta-D-galactosaminyl-(1->4)-[N-acetyl-alpha-neuraminosyl-(2->3)]-beta-D-galactosyl-(1->4)-beta-D-glucosyl-(1<->1')-ceramide(d20:1(4E))(1-)
Parent class: alpha-D-galactosyl-(1->3)-[alpha-L-fucosyl-(1->2)]-beta-D-galactosyl-(1->3)-N-acetyl-beta-D-galactosaminyl-(1->4)-[N-acetyl-alpha-neuraminosyl-(2->3)]-beta-D-galactosyl-(1->4)-beta-D-glucosyl-(11')-ceramide(1-)
Formula: C70H119N3O40R
SMILES: O([C@@H]1[C@H](O[C@@H](OC[C@@H]([C@@H](/C=C/CCCCCCCCCCCCCCC)O)NC(*)=O)[C@@H]([C@H]1O)O)CO)[C@H]2[C@@H]([C@H]([C@H]([C@H](O2)CO)O[C@H]3[C@@H]([C@H]([C@H]([C@H](O3)CO)O)O[C@H]4[C@@H]([C@H]([C@H]([C@H](O4)CO)O)O[C@@H]5[C@@H]([C@H]([C@H]([C@H](O5)CO)O)O)O)O[C@@H]6O[C@H]([C@H]([C@H]([C@@H]6O)O)O)C)NC(C)=O)O[C@@]7(C[C@@H]([C@H]([C@@](O7)([C@@H]([C@@H](CO)O)O)[H])NC(C)=O)O)C(=O)[O-])O
ChEBI: CHEBI:142295
Lipid structures in the class: 85